N-acetylneuraminate degradation in Clostridium botulinum (strain Eklund 17B / Type B)

Class: Amino-sugar metabolism

Sub-pathway: D-fructose 6-phosphate from N-acetylneuraminate
Step 5 of 5: Glucosamine-6-phosphate deaminase, gene nagB (CLL_A0717), UniProt B2TL69, EC 3.5.99.6
  alpha-D-glucosamine 6-phosphate + H2O = beta-D-fructose 6-phosphate + NH4(+) [RHEA:12172]
  Function: Catalyzes the reversible isomerization-deamination of glucosamine 6-phosphate (GlcN6P) to form fructose 6-phosphate (Fru6P) and ammonium ion.
  Evidence for the pathway: by sequence model
